vanillin aminotransferase
Rhea reaction RHEA:63828

Enzyme classification: EC 2.6.1.119, vanillin aminotransferase
Equation: vanillin + L-alanine = vanillylamine + pyruvate
Participants:
- vanillin: CHEBI:18346; formula C8H8O3, charge 0; SMILES COc1cc(C=O)ccc1O
- L-alanine [L-alanine zwitterion]: CHEBI:57972; formula C3H7NO2, charge 0; SMILES C[C@H]([NH3+])C(=O)[O-]
- vanillylamine [vanillylamine(1+)]: CHEBI:149596; formula C8H12NO2, charge 1; SMILES COc1cc(C[NH3+])ccc1O
- pyruvate: CHEBI:15361; formula C3H3O3, charge -1; SMILES CC(=O)C(=O)[O-]
Reaction SMILES (left to right): [H]C(=O)C1=CC(OC)=C(O)C=C1.C[C@H]([NH3+])C(=O)[O-]>>COC1=C(O)C=CC(C[NH3+])=C1.CC(=O)C(=O)[O-]
Status: approved, chemically balanced.
Cross-references: MetaCyc RXN-8925

Enzymes curated in Swiss-Prot (3 proteins, 3 organisms):
- Capsicum chinense (Scotch bonnet) (Bonnet pepper): VAMT, Vanillin aminotransferase (O82521; physiological direction left-to-right; experimental; PMID:24712445)
- Capsicum frutescens (Cayenne pepper) (Tabasco pepper): PAMT, Vanillin aminotransferase (D6R3B6; experimental; PMID:22921003)
- Capsicum annuum (Capsicum pepper): VAMT, Vanillin aminotransferase (E1AQY3; physiological direction left-to-right; by similarity)

Literature: PMID:22921003, PMID:19473323, PMID:17999078, PMID:24712445
